2-(prostaglandin E2)-sn-glycero-3-phosphoethanolamine (cpd37734) in ModelSEED biochemistry

formula C25H44NO10P, charge 0; SMILES CCCCC[C@H](O)/C=C/[C@H]1[C@H](O)CC(=O)[C@@H]1C/C=C\CCCC(=O)O[C@H](CO)COP(=O)([O-])OCC[NH3+]; InChIKey MDIBHDWHCLLWJU-FLOWIMSISA-N

Synonyms: 2-(9-oxo-11R,15S-dihydroxy-5Z,13E-prostadienoyl)-sn-glycero-3-phosphoethanolamine zwitterion; 2-(prostaglandin E2)-LPE zwitterion; 2-(prostaglandin E2)-sn-glycero-3-phosphoethanolamine zwitterion; 2-azaniumylethyl (2R)-2-{[(5Z,11alpha,13E,15S)-11,15-dihydroxy-1,9-dioxoprosta-5,13-dien-1-yl]oxy}-3-hydroxypropyl phosphate

ChEBI 137581

Formed in:
- 2-(prostaglandin H2)-sn-glycero-3-phosphoethanolamine => 2-(prostaglandin E2)-sn-glycero-3-phosphoethanolamine (rxn53661)
Consumed in:
- H2O + 2-(prostaglandin E2)-sn-glycero-3-phosphoethanolamine => H+ + Dinoprostone + Glycerophosphoethanolamine (rxn53552)